Pathway figure: In silico feasibility of novel biodegradation pathways for 1,2,4-trichlorobenzene
Paper: In silico feasibility of novel biodegradation pathways for 1,2,4-trichlorobenzene. Stacey D Finley, et al. BMC Syst Biol. 2010;4:7-7. PMC2830930, F1

Caption: P. putida reactions for growth on 1,2,4-TCB. The reaction network used to integrate the degradation products of 1,2,4-TCB into P. putida metabolism and the cellular processes involved in generating the required reducing power (electrons and/or NADH) are shown. Central carbon metabolism includes the Entner-Doudoroff pathway, gluconeogenesis, and the TCA cycle. The acetaldehyde dehydrogenase (acetylating) reaction, involved in toluene metabolism, was also used to generate NADH. The overall reactions for eight different pathways were implemented individually; the reaction network resulting from implementation of overall reaction [K] is given here. Reaction networks for all eight overall reactions studied are shown in Additional File . The units for the flux values are mmol/gDW/h. Compound abbreviations are given in the appendix.
